RCHY1 (Homo sapiens): relations recorded in PhosphoSitePlus

RCHY1 has its phosphorylation controlled by CAMK2A [PMID 17568776]; CDK9 [PMID 23603988].